RPTN (repetin)
Signalling relations curated in SPIKE. Organism: Homo sapiens.

- Upstream: ATM regulates (effect not stated) RPTN by phosphorylation [Matsuoka 2007, PMID 17525332]